Candidate Homo sapiens genes, from OCR of the figure and alias matching: SRSF3, WWP2, HES1, NOTCH3, PRMT1, CASP8

Caption: PPM1G participates in the occurrence and development of hepatocellular carcinoma and liver fibrosis via different pathways. i) In the occurrence and development of HCC, multiple transcription factors and co-activators are activated, promoting the expression of PPM1G. PPM1G can target and dephosphorylate SRSF3, leading to the dissociation of SRSF3 from the pre-mRNA of CASP8 and PRMT1. Consequently, SRSF3 loses its ability to regulate the alternative splicing of these pre-mRNAs, thereby promoting the proliferation and invasion of HCC cells. ii) PPM1G can promote the proliferation of HCC cells by enhancing the expression of GOF mutant p53. iii) PPM1G can target and inhibit WWP2, which leads to the overactivation of the Notch3/HES1 signaling pathway, promoting the development of liver fibrosis. HCC, hepatocellular carcinoma; PPM1G, protein phosphatase Mg2+/Mn2+ dependent 1G; SRSF3, Ser/arginine-rich splicing factor 3; PRMT1, protein arginine methyltransferase 1; GOF mutant p53, gain-of-function mutant p53; WWP2, WW domain containing E3 ubiquitin protein ligase 2; HES1, hes family bHLH transcription factor 1; CASP8, caspase 8; sh, short hairpin
Paper: PPM1G and its diagnostic, prognostic and therapeutic potential in HCC (Review). Xiaomin Zhang, et al. Int J Oncol. 2024 Nov;65(5). PMC11436262, F4
Pathway figure: PPM1G participates in the occurrence and development of hepatocellular carcinoma and liver fibrosis via different pathways
